Curated chemical-gene interactions, Comparative Toxicogenomics Database
Organism: Taeniopygia guttata

Interactions in context:
- CYP17A1 protein affects the chemical synthesis of the compound (PMID 14624484)

Compound: Androgens (MeSH D000728)
